Pathway figure: Mechanistically Inspired Route toward Hexahydro-2H-chromenes via Consecutive [4 + 2] Cycloadditions
Paper: Mechanistically Inspired Route toward Hexahydro-2H-chromenes via Consecutive [4 + 2] Cycloadditions. Kumar Dilip Ashtekar, et al. Org Lett. ;18(16):3976-3979. PMC5342895, S1

Caption: aPossible resonance structures of the amine–allenoate adduct are shown in the dashed box with 2a being the major contributor.
